Stylopine
KEGG compound C05175
Also called: (S)-Stylopine; l-Tetrahydrocoptisine; 6,7,12b,13e-Tetrahydro-4H-bis[1,3]benzodioxolo[5,6-a:4',5'-g]quinolizine

## Properties
- Formula: C19H17NO4
- Exact mass: 323.1158
- Mol weight: 323.34

## Reactions
- (S)-Cheilanthifoline + [Reduced NADPH---hemoprotein reductase] + Oxygen <=> Stylopine + [Oxidized NADPH---hemoprotein reductase] + 2 H2O (R04690, EC 1.14.19.64)
- Stylopine + S-Adenosyl-L-methionine <=> (S)-cis-N-Methylstylopine + S-Adenosyl-L-homocysteine (R04691, EC 2.1.1.122)

## Pathways
- Isoquinoline alkaloid biosynthesis (map00950)
- Metabolic pathways (map01100)
- Biosynthesis of secondary metabolites (map01110)

## Modules
- Sanguinarine biosynthesis, (S)-reticuline => sanguinarine (M00945)

## Classification
- Phytochemical compounds > Alkaloids > Alkaloids derived from tyrosine > Isoquinoline alkaloids

## Cross-references
- CAS: 84-39-9
- PubChem: 7586
- ChEBI: 18285
- KNApSAcK: C00026095
- J-GLOBAL: J34.134G
